FA BRCA pathway (SBML model, repository KevinJChen/cellcollective)

Publication: PMID 22267503

MOTIVATION: Fanconi anemia (FA) is a chromosomal instability syndrome originated by inherited mutations that impair the Fanconi Anemia/Breast Cancer (FA/BRCA) pathway, which is committed to the repair of DNA interstrand cross-links (ICLs). The disease displays increased spontaneous chromosomal aberrations and hypersensitivity to agents that create DNA interstrand cross-links. In spite of DNA damage, FA/BRCA-deficient cells are able to progress throughout the cell cycle, probably due to the activity of alternative DNA repair pathways, or due to defects in the checkpoints that monitor DNA integrity. RESULTS: We propose a Boolean network model of the FA/BRCA pathway, Checkpoint proteins and some alternative DNA repair pathways. To our knowledge, this is the largest network model incorporating a DNA repair pathway. Our model is able to simulate the ICL repair process mediated by the FA/BRCA pathway, the activation of Checkpoint proteins observed by recurrent DNA damage, as well as the repair of DNA double-strand breaks and DNA adducts. We generated a series of simulations for mutants, some of which have never been reported and thus constitute predictions about the function of the FA/BRCA pathway. Finally, our model suggests alternative DNA repair pathways that become active whenever the FA/BRCA pathway is defective.

Compartments: cytosol

Species
- FAcore: symbol S_1; initial 0; levels 0-1. Fanconi Anemia core complex
- p53: symbol S_2; initial 0; levels 0-1. Tumor protein p53[Homo sapiens(human)]
- BRCA1: symbol S_3; initial 0; levels 0-1. BRCA1 protein UniProt AccessionID: Q3B891
- ADD: symbol S_4; initial 0; levels 0-1. *DNA adducts
- ICL: symbol S_5; initial 0; levels 0-1. Interstrand cross links
- USP1: symbol S_6; initial 0; levels 0-1
- ssDNARPA: symbol S_7; initial 0; levels 0-1. Single strand DNA Replication Protein A
- CHKREC: symbol S_8; initial 0; levels 0-1. Checkpoint Recovery Process
- FANCJBRCA1: symbol S_9; initial 0; levels 0-1. FANCJBRCA1 protein
- DNAPK: symbol S_10; initial 0; levels 0-1. DNA-activated protein kinase
- KU: symbol S_11; initial 0; levels 0-1. KU70 an NHEJ protein
- ATM: symbol S_12; initial 0; levels 0-1. Ataxia Telangiectasia Mutated UniProt ID: Q13315 Gene Name: ATM Gene ID: 472
- FAN1: symbol S_13; initial 0; levels 0-1. * 5 ' endonuclease
- RAD51: symbol S_14; initial 0; levels 0-1. *RAD51 is a downstream FA/BRCA pathway mutant cell
- NHEJ: symbol S_15; initial 0; levels 0-1. DNA End Joining Repair protein For more info: http://www.ncbi.nlm.nih.gov/mesh/?term=nhej
- FANCD1N: symbol S_16; initial 0; levels 0-1. *FANCD1N is a downstream FA/BRCA pathway mutant cell
- DSB: symbol S_17; initial 0; levels 0-1. *Double-strand breaks
- FANCM: symbol S_18; initial 0; levels 0-1. *FANCM/FAAp24 protein complex
- MRN: symbol S_19; initial 0; levels 0-1. *MRN exonuclease *MRN acts only in absence of FA/BRCA and NHEJ pathways
- FANCD2I: symbol S_20; initial 0; levels 0-1
- H2AX: symbol S_21; initial 0; levels 0-1. H2AX histone
- ATR: symbol S_22; initial 0; levels 0-1. *Ataxia Telangiectasia and Rad3-Related checkpoint protein *ATR phosphorylates multiple FA/BRCA and FA/BRCA-associated proteins
- MUS81: symbol S_23; initial 0; levels 0-1. * (MUS81/EME1) a heterodimer with 3' endonuclease activity
- PCNATLS: symbol S_24; initial 0; levels 0-1. Proliferation cell nuclear antigen (PCNA), translesion synthesis (TLS) PCNA (human) UniProt AccessionID: P12004
- HRR: symbol S_25; initial 0; levels 0-1. *Homologous recombination repair
- CHK2: symbol S_26; initial 0; levels 0-1. Checkpoint 2 kinase (human) UniProt AccessionID: O96017 for more info: http://www.ncbi.nlm.nih.
- XPF: symbol S_27; initial 0; levels 0-1
- CHK1: symbol S_28; initial 0; levels 0-1. Checkpoint Kinase 1- an effector kinase UniProt AccessionID: O14757 for more info:

Logical rules
- FAcore: level 1 if S_18 = 1 and (S_22 = 1 or S_12 = 1) and not (S_8 = 1); otherwise 0
   inputs: FANCM (activates), ATR (activates), ATM (activates), CHKREC (inhibits)
   FANCM in conjunction with either ATM or ATR [1, 3, 4, 5]. CHKREC negatively regulates FAcore [1, 2, 3, 4, 5].
- p53: level 1 if S_22 = 1 and S_28 = 1 and not (S_8 = 1) or S_10 = 1 and not (S_8 = 1) or S_12 = 1 and S_26 = 1 and not (S_8 = 1); otherwise 0
   inputs: ATR (activates), ATM (activates), CHKREC (inhibits), CHK2 (activates), DNAPK (activates), CHK1 (activates)
- BRCA1: level 1 if S_17 = 1 and (S_22 = 1 or S_12 = 1 or S_26 = 1) and not (S_8 = 1); otherwise 0
   inputs: ATR (activates), ATM (activates), DSB (activates), CHKREC (inhibits), CHK2 (activates)
   DSB in conjunction with either ATM or CHK2 or ATR positively regulates BRCA1 [1, 2, 3, 4, 5]. CHKREC negatively regulates BRCA1 [1].
- ADD: level 1 if S_23 = 1 and (S_13 = 1 or S_27 = 1) and not (S_24 = 1) or S_4 = 1 and not (S_24 = 1); otherwise 0
   inputs: MUS81 (activates), ADD (activates), PCNATLS (inhibits), FAN1 (activates), XPF (activates)
   ADD positively regulates ADD [1, 2, 3, 4]. MUS81 in conjunction with either FAN1 or XPF positively regulates ADD {[1] [2] [3] [4]} PCNATLS inhibits ADD [1, 2, 3, 4]
- ICL: level 1 if S_5 = 1 and not (S_17 = 1); otherwise 0
   inputs: ICL (activates), DSB (inhibits)
   ICL can activate itself, and DSB is a dominant negative regulator.
- USP1: level 1 if S_16 = 1 and S_20 = 1 and not (S_18 = 1) or S_24 = 1 and not (S_18 = 1); otherwise 0
   inputs: FANCD2I (activates), FANCM (inhibits), PCNATLS (activates), FANCD1N (activates)
- ssDNARPA: level 1 if S_17 = 1 and (S_20 = 1 and S_9 = 1 or S_19 = 1) and not (S_11 = 1 or S_14 = 1); otherwise 0
   inputs: FANCD2I (activates), DSB (activates), KU (inhibits), MRN (activates), FANCJBRCA1 (activates), RAD51 (inhibits)
   DSB with the combination of FANCD2I and FANCJBRCA1 will activate ssDNARPA [1, 2]. DSB in conjunction with MRN will positively regulate ssDNARPA [1, 2]. KU in conjunction with RAD51 positively regulates ssDNARPA [1, 2].
- CHKREC: level 1 if S_15 = 1 and not (S_17 = 1) or S_24 = 1 and not (S_17 = 1) or S_25 = 1 and not (S_17 = 1) or not (S_5 = 1 or S_15 = 1 or S_17 = 1 or S_8 = 1 or S_4 = 1 or S_25 = 1 or S_24 = 1); otherwise 0
   inputs: ICL (inhibits), NHEJ (activates), DSB (inhibits), CHKREC (inhibits), ADD (inhibits), HRR (activates), PCNATLS (activates)
   PCNATLS or NHEJ or HRR in combination with the absence of DSB will activate CHKREC (Inferred interaction) [1]. CHKREC inactivates itself [1]. DSB negatively regulates CHKREC [1, 2, 3, 4]. ADD negatively regulates CHKREC [1]. ICL negatively regulates CHKREC [1].
- FANCJBRCA1: level 1 if S_5 = 1 and (S_22 = 1 or S_12 = 1) or S_7 = 1 and (S_22 = 1 or S_12 = 1); otherwise 0
   inputs: ICL (activates), ATR (activates), ATM (activates), ssDNARPA (activates)
   Either ATM or ATR act in conjunction with either ICL or ssDNARPA to activate FANCJBRCA1 [1, 2, 3].
- DNAPK: level 1 if S_17 = 1 and S_11 = 1 and not (S_8 = 1); otherwise 0
   inputs: DSB (activates), KU (activates), CHKREC (inhibits)
   DSB in conjunction with KU positively regulate DNAPK [1, 2, 3, 4]. CHKREC negatively regulates DNAPK [1].
- KU: level 1 if S_17 = 1 and not (S_20 = 1 or S_19 = 1 or S_8 = 1); otherwise 0
   inputs: FANCD2I (inhibits), DSB (activates), MRN (inhibits), CHKREC (inhibits)
   DSB activates KU, whereas CHREC, FANCD2I, or MRN inhibit KU.
- ATM: level 1 if S_22 = 1 and not (S_8 = 1) or S_17 = 1 and not (S_8 = 1); otherwise 0
   inputs: ATR (activates), DSB (activates), CHKREC (inhibits)
   ATR positively regulates ATM [1, 2, 3]. DSB positively regulates ATM [1, 2, 3]. CHKREC negatively regulates ATM [1, 2, 3].
- FAN1: level 1 if S_23 = 1 and S_20 = 1; otherwise 0
   inputs: FANCD2I (activates), MUS81 (activates)
   MUS81 and FANCD2I in conjunction positively regulate FAN1 [1, 2, 3].
- RAD51: level 1 if S_7 = 1 and S_16 = 1 and not (S_8 = 1); otherwise 0
   inputs: CHKREC (inhibits), ssDNARPA (activates), FANCD1N (activates)
   FANCD1N in conjunction with ssDNARPA positively regulate RAD51 [1, 2, 3, 4]. CHKREC negatively regulates RAD51 [1].
- NHEJ: level 1 if S_11 = 1 and S_17 = 1 and S_10 = 1 and not (S_12 = 1 and S_22 = 1) or S_27 = 1 and S_17 = 1 and S_10 = 1 and not (S_8 = 1 or S_9 = 1 and S_7 = 1); otherwise 0
   inputs: ATR (activates), ATM (inhibits), DSB (activates), KU (activates), CHKREC (inhibits), DNAPK (activates), ssDNARPA (activates), FANCJBRCA1 (inhibits), XPF (activates)
   DSB, DNAPK, and KU in conjunction positively regulate NHEJ [1, 2]. DSB, DNAPK, and XPF in conjunction positively regulate NHEJ [1, 2]. ATM and ATR in conjunction negatively regulate NHEJ in the presence of DSB, DNAPK, AND KU [1]. FANCJBRCA1 and ssDNARPA in conjunction negatively regulate NHEJ in the presence of DSB, DNAPK, and XPF [1]. CHKREC negatively regulates NHEJ in the presence of DSB, DNAPK, and XPF [1].
- FANCD1N: level 1 if S_20 = 1 and S_7 = 1 and not (S_8 = 1) or S_7 = 1 and S_3 = 1; otherwise 0
   inputs: FANCD2I (activates), BRCA1 (activates), CHKREC (inhibits), ssDNARPA (activates)
   ssDNARPA and either BRCA1 or FANCD2I positively regulate FAND1N [1, 2, 3, 4]. CHKREC negatively regulates FANCD1N [1, 2, 3, 4].
- DSB: level 1 if S_13 = 1 and not (S_15 = 1 or S_25 = 1) or S_27 = 1 and not (S_15 = 1 or S_25 = 1) or S_17 = 1 and not (S_15 = 1 or S_25 = 1); otherwise 0
   inputs: NHEJ (inhibits), DSB (activates), HRR (inhibits), FAN1 (activates), XPF (activates)
   DSB positively regulates DSB [1, 2, 3, 4]. FAN1 positively regulates DSB [1, 2, 3, 4]. XPF positively regulates DSB [1, 2, 3, 4]. HRR negatively regulates DSB [1, 2, 3, 4]. NHEJ negatively regulates DSB [1, 2, 3, 4].
- FANCM: level 1 if S_5 = 1 and not (S_8 = 1); otherwise 0
   inputs: ICL (activates), CHKREC (inhibits)
   ICL positively regulates FANCM [1, 2, 3]. CHKREC negatively regulates FANCM [1, 2, 3].
- MRN: level 1 if S_17 = 1 and S_12 = 1 and not (S_11 = 1 and S_20 = 1 or S_8 = 1 or S_14 = 1); otherwise 0
   inputs: FANCD2I (activates), ATM (activates), DSB (activates), KU (inhibits), CHKREC (inhibits), RAD51 (inhibits)
   ATM in conjunction with DSB positively regulate MRN [1, 2, 3]. CHKRECand RAD51 independently negatively regulate MRN [1]. , FACND2I and KU in conjunction negatively regulate MRN [1].
- FANCD2I: level 1 if S_1 = 1 and (S_17 = 1 and S_21 = 1 or S_22 = 1 or S_12 = 1) and not (S_6 = 1); otherwise 0
   inputs: ATR (activates), ATM (activates), DSB (activates), H2AX (activates), USP1 (inhibits), FAcore (activates)
   FAcore in conjunction with either ATM or ATR positively regulates FANCD2I [1, 2, 7, 8, 9]. DSB in conjunction with H2AX positively regulates FANCD2I [1, 7, 8 9]. USP1 negatively regulates FANCD2I [1, 3, 4, 5, 6, 7, 8, 9].
- H2AX: level 1 if S_17 = 1 and (S_22 = 1 or S_12 = 1 or S_10 = 1) and not (S_8 = 1); otherwise 0
   inputs: ATR (activates), ATM (activates), DSB (activates), DNAPK (activates), CHKREC (inhibits)
   DSB and either ATM or ATR or DNAPK activates H2AX [1, 2, 3, 4]. CHKREC negatively regulates H2AX [1, 2]
- ATR: level 1 if S_18 = 1 and not (S_8 = 1) or S_7 = 1 and not (S_8 = 1) or S_12 = 1 and not (S_8 = 1); otherwise 0
   inputs: FANCM (activates), ATM (activates), CHKREC (inhibits), ssDNARPA (activates)
   ATM positively regulates ATR [1, 2, 3, 4]. FANCM positively regulates ATR [1, 2, 3, 4]. ssDNARPA positively regulates ATR [1, 2, 3, 4]. CHKREC negatively regulates ATR [1].
- MUS81: level 1 if S_5 = 1; otherwise 0
   inputs: ICL (activates)
   *ICL positively regulates MUS81 [1, 2]
- PCNATLS: level 1 if S_1 = 1 and S_4 = 1 and not (S_6 = 1 or S_13 = 1) or S_4 = 1 and not (S_6 = 1 or S_13 = 1); otherwise 0
   inputs: USP1 (inhibits), ADD (activates), FAN1 (inhibits), FAcore (activates)
   ADD positively regulates PCNATLS [1, 2, 3, 4]. ADD in conjunction with FAcore positively regulates PCNATLS [1, 2, 3, 4, 5]. FAN1 in conjunction with USP1 negatively regulates PCNATLS [1, 2, 3].
- HRR: level 1 if S_17 = 1 and S_3 = 1 and S_14 = 1 and S_16 = 1 and not (S_8 = 1); otherwise 0
   inputs: BRCA1 (activates), DSB (activates), CHKREC (inhibits), RAD51 (activates), FANCD1N (activates)
   BRCA1 in conjunction with DSB and RAD51 and FANCD1N positively regulates HRR [1, 2, 3, 4, 5]. CHKREC negatively regulates HRR [1].
- CHK2: level 1 if S_22 = 1 and not (S_8 = 1) or S_10 = 1 and not (S_8 = 1) or S_12 = 1 and not (S_8 = 1); otherwise 0
   inputs: ATR (activates), ATM (activates), DNAPK (activates), CHKREC (inhibits)
   ATM positively regulates CHK2 [1, 2, 3, 4]. ATR positively regulates CHK2 [1, 2, 3, 4]. DNAPK positively regulates CHK2 [1, 2, 3, 4]. CHKREC negatively regulates CHK2 [1, 2, 3, 4].
- XPF: level 1 if S_2 = 1 and S_23 = 1 and not (S_1 = 1 and S_20 = 1 and S_13 = 1) or S_23 = 1 and not (S_18 = 1); otherwise 0
   inputs: FANCM (inhibits), FANCD2I (activates), MUS81 (activates), p53 (activates), FAN1 (activates), FAcore (inhibits)
- CHK1: level 1 if S_10 = 1 and not (S_8 = 1) or S_12 = 1 and not (S_8 = 1) or S_22 = 1 and not (S_8 = 1); otherwise 0
   inputs: ATR (activates), ATM (activates), CHKREC (inhibits), DNAPK (activates)
   ATM positively regulates CHK1 [1, 2, 3]. ATR positively regulates CHK1 [1, 2, 3]. DNAPK positively regulates CHK1 [1, 2, 3]. CHKREC negatively regulates CHK1 [1, 2, 3].